Reaction: alpha-L-Fucosyl-1,2-beta-D-galactosyl-R (MNXM10671) + GDP (MNXM1103285) = GDP-L-fucose (MNXM1106004) + beta-D-Galactosyl-R (MNXM96126)
Not balanced or not checked.

The same reaction in each source database:
- ModelSEED: GDP-L-fucose + beta-D-Galactosyl-R = GDP + alpha-L-Fucosyl-1,2-beta-D-galactosyl-R

Names: GDP-L-fucose:beta-D-galactosyl-R 2-fucosyltransferase; R04081; type 1 galactoside alpha-(1,2)-fucosyltransferase
EC numbers: 2.4.1.69 (type 1 galactoside alpha-(1,2)-fucosyltransferase)
Source identifiers: ModelSEED rxn06581
MetaNetX MNXR135292
